Metiazinic acid (JAN/INN)
KEGG drug D01189

Properties
  Formula: C15H13NO2S
  Exact mass: 271.0667
  Mol weight: 271.34

Efficacy
  Anti-inflammatory

Class
  Anti-inflammatory
  DG01504  Nonsteroidal anti-inflammatory drug (NSAID)
  DG01906  Anti-inflammatory drug, acetic acid derivatives
  DG01898  Anti-inflammatory drug, phenylacetic acid derivative

Classification
  Drug groups > Anti-inflammatory > DG01504  Nonsteroidal anti-inflammatory drug (NSAID) > DG01906  Anti-inflammatory drug, acetic acid derivatives > DG01898  Anti-inflammatory drug, phenylacetic acid derivative

Cross-references
  CAS: 13993-65-2
  PubChem: 7848252
  LigandBox: D01189
  NIKKAJI: J3.128C
